# TNFRSF18
Organism: Homo sapiens
Identifier: Q9Y5U5
Protein name: Tumor necrosis factor receptor superfamily member 18

Regulation collected from pathway and interaction resources:
TNFSF18 (Tumor necrosis factor ligand superfamily member 18) activates TNFRSF18 [CellChatDB, CellPhoneDB, CellTalkDB, DIP, DLRP, EMBRACE, Fantom5, Guide2Pharma, HINT, HPMR, HPRD, ICELLNET, IntAct, KEGG, Kirouac2010, Lit-BM-17, Ramilowski2015, STRING, UniProt, Wang, Wojtowicz2020, connectomeDB2020, iTALK, scConnect; PMID 10037686, 10074428, 18040044, 18378892, 33654081, 35256819, 11239407, 1]
Signalling regulators without a cited paper, each activates TNFRSF18: IL2, IL2RA, IL2RB, IL2RG [Wang]
FOXP3 (Forkhead box protein P3) induces transcription of TNFRSF18 [ExTRI, GEREDB, NTNU.Curated; PMID 15343196, 17028180, 18832697, 20113470]
CTCF (Transcriptional repressor CTCF) represses transcription of TNFRSF18 [DoRothEA-A, ORegAnno, PAZAR, DoRothEA confidence A; PMID 20219941, 22951020]
RUNX1 (Runt-related transcription factor 1) represses transcription of TNFRSF18 [Pavlidis2021; PMID 17377532]
SMARCA4 (SWI/SNF-related matrix-associated actin-dependent regulator of chromatin subfamily A member 4) regulates transcription of TNFRSF18 [PAZAR; PMID 19505939]
Binding partners, no direction known: TNFRSF18 [DIP, HINT, Lit-BM-17; PMID 18378892, 10074428, 33654081, 35256819]; TRAF1 [HPRD, InnateDB, Lit-BM-17, SPIKE; PMID 10037686, 15944293, 16713569]; TRAF2 [HPRD, InnateDB, Lit-BM-17, SPIKE; PMID 10037686, 15944293, 16713569]; TRAF3 [HPRD, InnateDB, Lit-BM-17; PMID 10037686, 15944293]

Intercellular roles and location: adhesion, cell adhesion, cell surface, cell surface ligand, ecm, extracellular, plasma membrane, plasma membrane transmembrane, receptor, secreted, transmembrane